Adrenaline,noradrenaline inhibits insulin secretion

Organism: Homo sapiens
Source: Reactome R-HSA-400042; GO: negative regulation of insulin secretion (GO:0046676)

Part of: Regulation of insulin secretion

The catecholamines adrenaline (epinephrine) and noradrenaline (norepinephrine) inhibit insulin secretion from pancreatic beta cells. Four effects are seen in the cells:
1. Inhibition of exocytosis of secretory granules, the major effect.
2. Opening of ATP-sensitive potassium channels (KATP channels) and repolarization of the cell.
3. Closing of L-type voltage-dependent calcium channels and inhibition of calcium influx.
4. Inhibition of adenylyl cyclase activity.
The first event in adrenaline/noradrenaline signaling in beta cells is the binding of adrenaline or noradrenaline to alpha-2 adrenergic receptors, which are G-protein coupled receptors. Binding activates the alpha subunits in heterotrimeric Gi and Go complexes to exchange GDP for GTP, forming the active G alpha:GTP complex. Experiments using specific antibodies against the alpha subunits in mice show that Gi alpha-1, Gi alpha-2, and Go alpha-2 are responsible for adrenergic effects. The exact beta and gamma subunits of the heterotrimeric G-proteins are unknown.
After activation by GTP, the heterotrimeric complex dissociates into the G alpha:GTP complex and the beta:gamma complex. The G alpha:GTP complex causes the inhibition of exocytosis by an unknown mechanism that involves protein acylation. This is responsible for most of the observed inhibition of insulin secretion. Additionally, the G alpha:GTP complex activates (opens) KATP channels, allowing the cell to repolarize. The beta:gamma complex inhibits (closes) voltage-dependent calcium channels, reducing the intracellular calcium concentration, and inhibits adenylyl cyclase, reducing the intracellular cAMP concentration.
PMID: 17900700, 7641683, 8997178, 12684222, 14514350, 10449730, 18162464

Steps in order:

Step 1. Alpha-2A,alpha-2C Adrenergic Receptors bind adrenaline or noradrenaline
The pancreatic beta cell contains Alpha2A and Alpha2C Adrenergic Receptors. These are G-protein coupled receptors that can bind either adrenaline or noradrenaline.
Inputs: ADRA2A,C [plasma membrane] + ADR, NAd [extracellular region]
Outputs: ADRA2A,C:ADR,NAd [plasma membrane]
Catalyst: ADRA2A,C [plasma membrane], alpha2-adrenergic receptor activity
Where:
  ADRA2A,C = any of ADRA2A, ADRA2C
  ADR, NAd = any of ADR, NAd
  ADR = (R)-adrenaline(1+)
  NAd = (R)-noradrenaline(1+)
  ADRA2A,C:ADR,NAd = complex of ADRA2A,C, ADR, NAd
PMID: 8778232, 17900700, 7641683, 10948191, 9760042, 8997178, 8277227, 14514350, 18162464
Next: step 2

Step 2. Alpha-2A,alpha-2C Adrenergic Receptors activate Gi.Go heterotrimeric G proteins
In the pancreatic beta cell, alpha2 adrenergic receptors are coupled to Gi and Go heterotrimeric G-proteins. Binding of adrenaline or noradrenaline by the alpha2 adrenergic receptor acts through protein-protein interaction to stimulate the Gi alpha subunit or Go alpha subunit in heterotrimeric G-protein complexes to exchange GDP for GTP. The particular G alpha subunits have been identified in mice as Gi alpha1, Gi alpha 2, and Go alpha2.
Inputs: G-alpha(i,o):GDP:G beta:G gamma [plasma membrane] + GTP [cytosol]
Outputs: GDP [cytosol] + G-alpha(i,o):GTP:G-beta:G-gamma [plasma membrane]
Catalyst: ADRA2A,C:ADR,NAd [plasma membrane], guanyl-nucleotide exchange factor activity (active unit: G alpha (i,o) (candidates))
Where:
  G-alpha(i,o):GDP:G beta:G gamma = complex of G-beta:G-gamma (candidates), G-alpha(i,o):GDP
  G-beta:G-gamma (candidates) = complex of G-protein gamma subunit, G-protein beta subunit
  G-protein gamma subunit = any of GNGT1, GNG13, GNG2, GNG3, GNG4, GNG5, GNG7, GNG8, GNGT2, GNG10, GNG11, GNG12
  G-protein beta subunit = any of GNB3, GNB4, GNB1, GNB2, GNB5
  G-alpha(i,o):GDP = complex of G alpha (i,o) (candidates), GDP
  G alpha (i,o) (candidates) = any of GNAI1, GNAI2
  G-alpha(i,o):GTP:G-beta:G-gamma = complex of G-beta:G-gamma (candidates), G-alpha(i,o):GTP
  G-alpha(i,o):GTP = complex of G alpha (i,o) (candidates), GTP
PMID: 1849000, 8662784, 17900700, 7641683, 9760042, 16371464, 8997178, 16352729, 1645720, 8099279, 14514350, 18162464
Next: step 3

Step 3. Gi,Go Heterotrimeric G-protein complex dissociates
Exchange of GDP for GTP by the alpha subunit of the heterotrimeric G-protein complex causes the complex to dissociate into the G alpha:GTP complex and the beta-gamma complex. Both complexes have effector functions.
Inputs: G-alpha(i,o):GTP:G-beta:G-gamma
Outputs: G-beta:G-gamma (candidates) + G-alpha(i,o):GTP
Location: plasma membrane
Catalyst: G alpha (i,o) (candidates), guanyl-nucleotide exchange factor activity
PMID: 16373322, 19258039, 17900700, 7641683, 8997178, 17095603, 14514350, 18162464
Next: step 5, step 4, step 6

Step 4. G-beta:G-gamma inhibits Adenylate cyclase
Adenylyl cyclases V and VI are the particular adenylyl cyclases present in beta cells of the human pancreas. The G-protein beta-gamma complex interacts with adenylyl cyclases via protein-protein interactions with the C1 and C2 cytoplasmic loops of adenylyl cyclase. The interaction may produce either stimulation or inhibition of the adenylyl cyclase depending on the particular adenylyl cyclase. In the case of adenylyl cyclases V and VI the interaction inhibits cyclase activity.
Inputs: G-beta:G-gamma (candidates) + Adenylate Cyclase V or VI
Outputs: Adenylate cyclase type V or VI: G-protein beta gamma Complex
Location: plasma membrane
Catalyst: G-beta:G-gamma (candidates), adenylate cyclase inhibitor activity
Where:
  Adenylate Cyclase V or VI = any of ADCY6, ADCY5
  Adenylate cyclase type V or VI: G-protein beta gamma Complex = complex of G-beta:G-gamma (candidates), Adenylate Cyclase V or VI
PMID: 17900700, 7641683, 9920805, 8997178, 8099279, 14514350, 9707174, 10449730

Step 5. L-type Calcium Channels close in pancreatic beta cells
Closing (inhibition) of the L-type calcium channels in the plasma membrane prevents the flow of calcium ions across the membrane.
Inputs: Voltage-gated Calcium Channels Type Cav1 (open)
Outputs: Voltage-gated Calcium Channels Type Cav1 (closed)
Location: plasma membrane
Catalyst: G-beta:G-gamma (candidates), calcium channel inhibitor activity
Where:
  Voltage-gated Calcium Channels Type Cav1 (open) = any of Voltage-gated Calcium Channel, L-type 1.2, Voltage-gated Calcium Channel, L-type, 1.3
  Voltage-gated Calcium Channel, L-type 1.2 = complex of CACNA2D2(19-1150), CACNA1C, Beta Subunit of Voltage-dependent Calcium Channel (pancreatic beta cell)
  Beta Subunit of Voltage-dependent Calcium Channel (pancreatic beta cell) = any of CACNB2, CACNB3
  Voltage-gated Calcium Channel, L-type, 1.3 = complex of CACNA2D2(19-1150), Beta Subunit of Voltage-dependent Calcium Channel (pancreatic beta cell), CACNA1D
  Voltage-gated Calcium Channels Type Cav1 (closed) = any of Voltage-gated Calcium Channel, L-type 1.2, Voltage-gated Calcium Channel, L-type, 1.3
PMID: 17900700, 7641683, 8997178, 14514350

Step 6. Low conductance potassium channels in pancreatic beta cells open in response to epinephrine
ATP-sensitive Potassium channels open and allow an inward rectifying current of potassium ions to flow, reestablishing the resting potential of the cell.
Inputs: Potassium Channel, closed (pancreatic beta cell)
Outputs: Potassium Channel, open (pancreatic beta cell)
Location: plasma membrane
Catalyst: G-alpha(i,o):GTP, potassium channel activator activity (active unit: G alpha (i,o) (candidates))
PMID: 17900700, 7641683, 8997178, 14514350

Genes (28): ADCY5, ADCY6, ADRA2A, ADRA2C, CACNA1C, CACNA1D, CACNA2D2, CACNB2, CACNB3, GNAI1, GNAI2, GNB1, GNB2, GNB3, GNB4, GNB5, GNG10, GNG11, GNG12, GNG13, GNG2, GNG3, GNG4, GNG5, GNG7, GNG8, GNGT1, GNGT2